Possible Homo sapiens genes, matched automatically to the figure's text: CXCL2, CXCL3, CXCL6, CXCL5, CXCR1, CXCL1, CXCR2, CCL20, MMP9, MMP10, MMP3, MMP1, CCL2, IL6, WNT5A, IL23A

Paper: PMC4226683
Pathway figure: Transcriptomic profile induced in bone marrow mesenchymal stromal cells after interaction with multiple myeloma cells: implications in myeloma progression and myeloma bone disease
